Pathway figure: CAM Models: Lessons and Implications for CAM Evolution
Paper: CAM Models: Lessons and Implications for CAM Evolution. Asdrubal Burgos, et al. Front Plant Sci. 2022;13:893095. PMC9260309, F1
Automatic matches of the figure's words to Homo sapiens gene names (unchecked): TNFSF14, ATP8A2, DECR1, PAEP, PREP, PTPN22, WDTC1, PEPC, PGC, ME3, DNTT

Caption: (A) Regulatory interactions sufficient to give rise to diel oscillations of malate accumulation and CO2 uptake adapted from skeleton model: malate inhibition of PEPC (1); Glc6P activation of PEPC (2); PEP inhibition of glycolysis (3); light activation of photosynthesis (4); induction of stomatal closure by high Ci (5); and the autonomous vacuolar oscillator (6). (B) Pathways that articulated during CAM evolution. The anapleurotic fixation of CO2 by PEPC in unicellular algae occurs to provide carbon skeletons for amino acid synthesis (magenta). The same pathway is found in C3 plants, which store in the vacuole malic acid resulting from CO2 fixation during the night to be used for amino acid synthesis the next day. C3 plants are also able to close stomata upon high Ci (green). Three events could have closed the cycle to give rise to CAM (brown): an increased flux through PEPC; an increase in decarboxylation activity, e.g., NAD(P)-ME, and its delay to not overlap with PEPC fixation; and finally, an increased vacuolar capacity that allows the concentration of CO2.
